8-Hydroxy-2'-Deoxyguanosine
Sus scrofa, Comparative Toxicogenomics Database, MeSH D000080242

Effects on cell and tissue processes:
- 3-methyladenine affects the reaction [MYD88 protein affects the reaction [[Paraquat results in increased DNA catabolic process, endonucleolytic] which results in increased abundance of 8-Hydroxy-2'-Deoxyguanosine]], in Intestine, Small, Enterocytes, Cell Line (PMID 34811946)
- MYD88 protein affects the reaction [[Paraquat results in increased DNA catabolic process, endonucleolytic] which results in increased abundance of 8-Hydroxy-2'-Deoxyguanosine], in Intestine, Small, Enterocytes, Cell Line (PMID 34811946)
- [Paraquat results in increased DNA catabolic process, endonucleolytic] which results in increased abundance of 8-Hydroxy-2'-Deoxyguanosine, in Intestine, Small, Enterocytes, Cell Line (PMID 34811946)
